Organism: Klebsiella variicola (strain 342) (Klebsiella pneumoniae)

Sub-pathway: 1,4-dihydroxy-2-naphthoate from chorismate
Step 2 of 7: 2-succinyl-5-enolpyruvyl-6-hydroxy-3-cyclohexene-1-carboxylate synthase, gene menD (KPK_1487), UniProt B5XNX0, EC 2.2.1.9
  isochorismate + 2-oxoglutarate + H(+) = 5-enolpyruvoyl-6-hydroxy-2-succinyl-cyclohex-3-ene-1-carboxylate + CO2 [RHEA:25593]
  Cofactors: Mg(2+), Mn(2+), thiamine diphosphate
  Evidence for the pathway: by sequence model
Step 3 of 7: 2-succinyl-6-hydroxy-2,4-cyclohexadiene-1-carboxylate synthase, gene menH (KPK_1488), UniProt B5XNX1, EC 4.2.99.20
  5-enolpyruvoyl-6-hydroxy-2-succinyl-cyclohex-3-ene-1-carboxylate = (1R,6R)-6-hydroxy-2-succinyl-cyclohexa-2,4-diene-1-carboxylate + pyruvate [RHEA:25597]
  Evidence for the pathway: by sequence model
Step 4 of 7: o-succinylbenzoate synthase, gene menC (KPK_1490), UniProt B5XNX3, EC 4.2.1.113
  (1R,6R)-6-hydroxy-2-succinyl-cyclohexa-2,4-diene-1-carboxylate = 2-succinylbenzoate + H2O [RHEA:10196]
  Cofactors: a divalent metal cation
  Function: Converts 2-succinyl-6-hydroxy-2,4-cyclohexadiene-1-carboxylate (SHCHC) to 2-succinylbenzoate (OSB).
  Evidence for the pathway: by sequence model

Pathway: 1,4-dihydroxy-2-naphthoate biosynthesis (quinol/quinone metabolism) in Klebsiella variicola (strain 342) (Klebsiella pneumoniae).
